MAPK12: pathway-derived functional interactions
Reactome functional interaction network. Organism: Homo sapiens.

MAPK12 acts on [activation] ATF2, CCND1, MAPT.
MAPK12 acts on [catalysis, same complex, shared input] MEF2A, MEF2C.
MAPK12 acts on [catalysis] DDIT3, MAX, MKNK1, MKNK2, MYC, PLA2G4A, PPARGC1A, TCF3, TP53, TP63, TP73.
MAPK12 inhibits (-) [inhibition] EEF2K.
MAPK12 is acted on by [activation, catalysis] MAP2K6.
MAPK12 is acted on by [activation] MAP2K3.
MAPK12 is acted on by [catalysis, same complex, shared input] CDC42.
MAPK12 is acted on by [catalysis] FYN, KDR, MAP2K4, NCK1, NCK2, PAK2, SRC, VEGFA.
MAPK12 is functionally linked, without direction, to [catalysis, inhibition] DUSP10.
MAPK12 is functionally linked, without direction, to [same complex, shared input] ABL1, BNIP2, BOC, CDH15, CDH2, CDON, CTNNA1, CTNNA2, CTNNB1, PTPN3, SNTA1, SPAG9.